Caption: Proposed biosynthetic pathway for formation of GDP-d-glycero-β-l-gluco-heptose starting from GDP-d-glycero-α-d-manno-heptose ().
Paper: Functional Characterization of Cj1427, a Unique Ping-Pong Dehydrogenase Responsible for the Oxidation of GDP-d-glycero-α-d-manno-heptose in Campylobacter jejuni. Jamison P. Huddleston, et al. Biochemistry. ;59(13):1328-1337. PMC7500870, S1
Pathway figure: Proposed biosynthetic pathway for formation of GDP-d-glycero-Beta-l-gluco-heptose starting from GDP-d-glycero-Alpha-d-manno-heptose ()
